RAET1L (Homo sapiens): relations recorded in Comparative Toxicogenomics Database
This database curates links between chemicals and genes. Its gene-to-gene pairs are inferred by rule, often only because both genes are linked to the same chemical, so the cited papers may not show a direct effect.

RAET1L has its expression controlled by ESR2 [PMID 20404318].
RAET1L is affected by 17beta-estradiol [PMID 20404318, 31614463]; Arsenic [PMID 32525701]; CGP 52608 [PMID 28238834]; Lactic Acid [PMID 30851411]; N(alpha)-methyl-L-tryptophan [PMID 31054353]; Resveratrol [PMID 23557933]; S-(1,2-dichlorovinyl)-L-cysteine [PMID 35811015]; benzo[a]pyrene [PMID 32234424]; clothianidin [PMID 31626844]; ivermectin [PMID 32959892]; ozone [PMID 35835166]; sodium arsenite [PMID 34032870].
RAET1L is in a complex with RORA.